Morphological, anatomical, and hormonal variations between cup‐shaped and normal leaves in cotton
Genetic Mapping and Functional Characterisation of GhCUP Regulating Leaf Curling in Cotton. Haonan Shi, et al. Plant Biotechnol J. 2026 Apr;24(4). PMC13140576, F1

Morphological, anatomical, and hormonal variations between cup‐shaped and normal leaves in cotton. (A, B) Cup‐shaped leaf and normal‐shaped cotton plant; (C, D) cup‐shaped leaf and normal‐shaped leaf (scale bar = 1 cm), (E, F) longitudinal section of cup‐shaped leaf and normal‐shaped leaf (scale bar = 10 mm); (G, H) tissue structure diagram of cup‐shaped leaf and normal‐shaped leaf (scale bar = 100 μm). (I) Auxin biosynthesis pathway and heatmap showing the level of key metabolites and the expression of the enzymatic genes associated with key metabolites. (J) Leaf morphology under four different auxin treatment methods (scale bar = 1 cm). (1) Adaxial (upper) surface, (2) abaxial (lower) surface, (3) leaf margin of the abaxial side, or (4) leaf margin of the adaxial side of all developed true leaves. ab, abaxial surface; ad, adaxial surface; ec, lower epidermal cells; le, lower edge; ls, lower surface; ue, upper edge; uec, upper epidermal cells; us, upper surface. The red boxes for ec and uec in (E, F) correspond to the two enlargements
